Kinase or kinase group: DAPK3 (death-associated protein kinase 3)
Species: Mus musculus
Database: Phospho.ELM

Substrates and sites (1):
- Dapk3 (death-associated protein kinase 3): T265 LLVKDPKRRMTIAQSLEHSWI; PMID 16325270
